MNXR182799: TrnRxn_cpd09978

Reaction: furfural [side 1] = furfural [side 2]
Mass and charge balanced. Transport between compartments.
Compounds:
- furfural (MNXM54039; chebi:34768), C5H4O2, charge 0, SMILES O=CC1=CC=CO1

The same reaction in each source database:
- ModelSEED rxn39195 (TrnRxn_cpd09978): Furfural [inside] = Furfural [outside]
